Organism: Bos taurus
Type: enzyme
General function: Involved in prostaglandin E receptor activity

Associated metabolites:
Prostaglandin E2

Protein: Prostaglandin E2 receptor EP2 (gene ep2, UniProt Q95M51, BMDBP01614)